Rec8: innate immunity interactions
Curated in InnateDB. Organism: Mus musculus.

Ewsr1 interacts with Rec8 (physical association). anti bait coimmunoprecipitation, spermatocyte, testis, PMID 27932493
Prdm9 interacts with Rec8 (physical association). anti bait coimmunoprecipitation, spermatocyte, testis, PMID 27932493
Sycp3 interacts with Rec8 (physical association). anti bait coimmunoprecipitation, spermatocyte, testis, PMID 27932493